SLC6A12: innate immunity interactions
Curated in InnateDB. Organism: Homo sapiens.

ERBB2IP physically interacts with SLC6A12 (physical interaction). peptide array, PMID 15123239; unspecified method, PMID 15123239
SLC6A12 interacts with EGR1 (physical association; SLC6A12 dna). chromatin immunoprecipitation assay, prostate cancer cell line, PMID 19032775